A scenario is the conversion of a defined substrate into a defined product. Each reaction list is pooled over the scenarios named above it and their alternative paths, so a single conversion may use only some of its reactions.

Scenarios: Isoleucine to MethylbutanoylCoA; MethylbutanoylCoA to PropanoylCoA (2 paths)
  Acetyl-CoA + Propionyl-CoA <=> CoA + 2-Methylacetoacetyl-CoA (EC 2.3.1.16, 2.3.1.9)
  NAD + 2-methyl-3-hydroxy-butyryl-CoA <=> NADH + H+ + 2-Methylacetoacetyl-CoA (EC 1.1.1.178, 1.1.1.35)
  2-Oxoglutarate + L-Isoleucine <=> L-Glutamate + 3MOP (EC 2.6.1.42)
  TPP + H+ + 3MOP <=> CO2 + 2-Methyl-1-hydroxybutyl-TPP (EC 1.2.4.4)
  Lipoamide + 2-Methyl-1-hydroxybutyl-TPP <=> TPP + H+ + S-(2-Methylbutanoyl)-dihydrolipoamide-E (EC 1.2.4.4)
  2-methyl-3-hydroxy-butyryl-CoA <=> H2O + Tiglyl-CoA (EC 4.2.1.17)
  2-Methylbutyryl-CoA + A <=> Tiglyl-CoA + AH2 (EC 1.3.8.1, 1.3.99.12, 1.3.99.3)
  Dihydrolipoamide + 2-Methylbutyryl-CoA <=> CoA + H+ + S-(2-Methylbutanoyl)-dihydrolipoamide-E (EC 2.3.1.168)
  NAD + Enzyme N6-(dihydrolipoyl)lysine <=> NADH + H+ + Enzyme N6-(lipoyl)lysine (EC 1.8.1.4)

Name of this SEED subsystem: Isoleucine degradation